Possible Drosophila melanogaster genes, matched automatically to the figure's text: wg, eb, ec

Caption: ISC lineages of mammalian intestine and Drosophila midgut, and the common pathways that control them. Apart from the Wnt/Wg and STAT pathways that are necessary for ISC division, additional similarities between the mammalian and Drosophila midgut ISCs have been noted. For example, midgut ISCs divide when the InR pathway is activated (i.e. following drug exposure) and in the presence of PVF growth factors (during aging); the analogous INSR and PDGF pathways, respectively, control mouse ISC homeostasis. In addition, ISCs are controlled by the Notch pathway; however, Notch activates ISC proliferation in mammals but causes them to differentiate in Drosophila midgut. Nevertheless, Notch signaling is similarly required for the specification of enterocyte (EC) versus secretory (Sec) fate during the commitment of TA cells and enteroblasts (EBs). Wnt/Wg, which is needed for determination of secretory cell fate differentiation in mammals, is apparently not crucial for similarly specifying cell fate in the fly midgut.
Paper: Drosophila melanogaster as a model for human intestinal infection and pathology. Yiorgos Apidianakis, et al. Dis Model Mech. 2011 Jan;4(1):21-30. PMC3014343, Fig. 3
Pathway figure: ISC lineages of mammalian intestine and Drosophila midgut, and the common pathways that control them
